5'-O-caffeoylquinic acid
Caenorhabditis elegans, Comparative Toxicogenomics Database, MeSH C473200

Effects on cell and tissue processes:
- 5'-O-caffeoylquinic acid affects determination of adult lifespan (PMID 34338272)
